Organism: Homo sapiens

Regulation collected from pathway and interaction resources:
- COQ8A (Atypical kinase COQ8A, mitochondrial) acts on [this gene product] [HINT, HPRD, HuRI, IntAct, PhosphoPoint, SPIKE; PMID 25910212, 16189514, 25416956, 32296183]
- Binding partners, no direction known: DUSP12 [HPRD, HuRI, IntAct, SPIKE; PMID 16189514, 25416956, 32296183]; FHIP1B [HPRD, SPIKE; PMID 16189514, 17145710]; FXR2 [HPRD, IntAct, SPIKE; PMID 16189514, 19060904, 16713569]; GDI1 [HPRD, SPIKE; PMID 10751420, 16713569]; LNX1 [HINT, HPRD, SPIKE; PMID 22087225, 16189514, 16713569]; MIEF2 [HPRD, HuRI, IntAct, SPIKE; PMID 16189514, 19060904, 16713569]; NDRG2 [IntAct, Lit-BM-17; PMID 23068607]; NIF3L1 [HPRD, IntAct, SPIKE; PMID 16189514, 19060904, 16713569]; NTAQ1 [HPRD, HuRI, IntAct, SPIKE; PMID 16189514, 19060904, 25416956, 32296183, 17145710]; NUDT18 [HPRD, IntAct, SPIKE; PMID 16189514, 19060904, 17145710]; PLEKHF2 [HPRD, IntAct, SPIKE; PMID 16189514, 19060904]; RAB1A [HINT, HPRD, SPIKE; PMID 35271311, 9341137, 16189514]; RAB22A [HPRD, SPIKE; PMID 10329441, 16189514]; RAB33A [HPRD, IntAct, SPIKE; PMID 16189514, 19060904]; RAB3A [HPRD, SPIKE; PMID 9341137, 16189514]; RAB4A [HPRD, SPIKE; PMID 10329441, 16189514]; RAB5A [HINT, HPRD, SPIKE; PMID 10329441, 11785952, 16189514]; RAB6A [HPRD, SPIKE; PMID 10329441, 16189514]; RAB7A [HINT, HPRD, SPIKE; PMID 10329441, 35271311, 16189514]; [this gene product] [HPRD, IntAct, Lit-BM-17; PMID 16189514, 16169070, 19060904, 21900206, 25416956]; RAP1A [HPRD, SPIKE; PMID 11335720, 16189514]; REEP5 [HINT, IntAct; PMID 33961781, 35271311, 21900206]; RHOA [HPRD, SPIKE; PMID 11335720, 16189514]; RRAS2 [HPRD, SPIKE; PMID 11335720, 16189514]; SNX11 [HuRI, IntAct; PMID 25416956, 32296183]; SNX15 [HPRD, IntAct, SPIKE; PMID 16189514, 25416956]; SPG21 [HPRD, HuRI, IntAct, SPIKE; PMID 16189514, 25416956, 32296183]; SYT16 [HuRI, IntAct; PMID 25416956, 29892012, 31515488, 32296183]; TRIM32 [HINT, HuRI, IntAct; PMID 25910212, 25416956, 32296183]; VAMP2 [HPRD, Lit-BM-17, SPIKE; PMID 9341137, 16189514]
- Binding partners, no direction known: VIM [HPRD, SPIKE; PMID 16169070]; VTA1 [HPRD, SPIKE; PMID 16189514, 17145710]; ZFYVE21 [HuRI, IntAct; PMID 25416956, 32296183]

Intercellular roles and location: intracellular, plasma membrane, transmembrane

Target: RABAC1
Identifier: Q9UI14
Protein name: Prenylated Rab acceptor protein 1